Complex: CIN85-SH3GL2 complex
Species: Homo sapiens
Database: CORUM
Functions: endocytosis; vesicle budding from membrane; vesicle organization
Cell line: HEK 293T cells
Purification: pull down
Reference: PMID 11894095

Subunits (2):
- SH3GL2 (SH3 domain containing GRB2 like 2, endophilin A1): Endophilin-A1
- SH3KBP1 (SH3 domain containing kinase binding protein 1): SH3 domain-containing kinase-binding protein 1
